MNXR108148: (9S,13S)-10,11-dihydro-12-oxo-15-phytoenoate:NADP+ 4-oxidoreductasee

Reaction: H(+) (MNXM1) + (9S,13S,15Z)-12-oxophyto-10,15-dienoate (MNXM729361) + NADPH (MNXM738702) = NADP(+) (MNXM5) + (1S,2S)-OPC-8 (MNXM732651)
Mass and charge balanced.
EC numbers: 1.3.1.42 (12-oxophytodienoate reductase)

The same reaction in each source database:
- KEGG R03401 ((9S,13S)-10,11-dihydro-12-oxo-15-phytoenoate:NADP+ 4-oxidoreductasee): (9S,13S,15Z)-12-Oxo-10,11-dihydrophyto-15-enoate + NADP+ <=> (9S,13S,15Z)-12-Oxophyto-10,15-dienoate + NADPH + H+
- MetaCyc 12-OXOPHYTODIENOATE-REDUCTASE-RXN: NADP+ + (9S,13S,15Z)-12-oxo-10,11-dihydrophyto-15-enoate <= H+ + NADPH + (9S,13S,15Z)-12-oxophyto-10,15-dienoate
- Rhea 21888: (1S,2S)-OPC-8 + NADP(+) = (9S,13S,15Z)-12-oxophyto-10,15-dienoate + NADPH + H(+)
- ModelSEED rxn02441 (8-[(1R,2R)-3-oxo-2-{(Z)-pent-2-enyl}cyclopentyl]octanoate:NADP+ 4-oxidoreductase; 12-oxo-phytodienoic acid reductase; 12-oxophytodienoate reductase; 4-oxidoreductase; 8-[(1R,2R)-3-oxo-2-{(Z)-pent-2-enyl}cyclopentyl]octanoate:NADP+; R03401): NADP + OPC-8:0 = NADPH + H+ + 12-OPDA
- ModelSEED rxn27493 (12-oxophytodienoate reductase; 12-OXOPHYTODIENOATE-REDUCTASE-RXN.m; 12-oxo-phytodienoic acid reductase; 4-oxidoreductase; 8-[(1R,2R)-3-oxo-2-{(Z)-pent-2-enyl}cyclopentyl]octanoate:NADP+; 8-[(1R,2R)-3-oxo-2-{(Z)-pent-2-enyl}cyclopentyl]octanoate:NADP+ 4-oxidoreductase): NADP + OPC-8:0 = NADPH + H+ + 12-OPDA
